ykkC-yxkD regulon
Staphylococcus saprophyticus subsp. saprophyticus ATCC 15305, RegPrecise 3

Biological process: Multidrug resistance
Regulator family: RF00442
Regulog: ykkC-yxkD - Staphylococcaceae
Regulator type: RNA regulatory element
Size: 2 genes in 1 operons
Method: comparative genomics reconstruction; positions are relative to the first gene's start codon

Regulated operons:
Operon ykkC-ykkD
  Element: GAATAAAGCTTTCTA... at -253 (score 88.2)
  ykkC (SSP2343): Quaternary ammonium compound-resistance protein sugE
  ykkD (SSP2342): Quaternary ammonium compound-resistance protein sugE
